miR-642
Homo sapiens, OmniPath curated lncRNA targets

Targets, direction not stated (1):
- KRT19 (keratin 19): ncRDeathDB; PMID 25476897
